Deleted entry
EC 3.4.12.13
Class: Hydrolases > Acting on peptide bonds (peptidases) > Peptidylamino-acid hydrolases or acylamino-acid hydrolases (deleted sub-subclass)

## Comment
* Deleted entry: gamma-glutamylglutamate carboxypeptidase

## History
* EC 3.4.12.13 created 1975, modified 1976, deleted 1978
